Amyloid-like protein 1 (APLP1) (Amyloid-like protein 1, APLP1, UniProt P51693)

Organism: Homo sapiens

Reactions it takes part in:
Amyloid-like protein 1 (APLP1) => Major prion protein (PRNP)

Function:
The gamma-CTF peptide, C30, is a potent enhancer of neuronal apoptosis